ERK cascade ( B cell receptor signaling )

Organism: Homo sapiens
Source: INOH (Pathway Commons 12) MI0019239

Evidence (PubMed): 15541651, 12461567, 15220003

Steps in order:

Step 1: Phosphorylation
Inputs: MEK1/2(MKK1/2)
Outputs: MEK1/2(MKK1/2)_p {phosphorylated}
Location: extrinsic component of cytoplasmic side of plasma membrane
Enzyme or catalyst: Raf_act
Where:
  MEK1/2(MKK1/2): family of Homo sapiens MAP2K2, MAP2K1; Caenorhabditis elegans mek-2; Drosophila melanogaster Dsor1
  MEK1/2(MKK1/2)_p: family of Homo sapiens MAP2K2, MAP2K1; Caenorhabditis elegans mek-2; Drosophila melanogaster Dsor1
  Raf_act: family of Homo sapiens RAF1, BRAF, ARAF; Caenorhabditis elegans lin-45; Drosophila melanogaster Raf
Evidence (PubMed): 15541651, 12461567, 15220003
Follows, from another pathway: Raf activation signaling (through Grb2 and Sos) ( B cell receptor signaling )
Followed by: step 2

Step 2: Phosphorylation
Inputs: ERK
Outputs: ERK_p
Location: extrinsic component of cytoplasmic side of plasma membrane
Enzyme or catalyst: MEK1/2(MKK1/2)_p {phosphorylated}
Where:
  ERK: family of Homo sapiens MAPK3, MAPK1; Caenorhabditis elegans mpk-1; Drosophila melanogaster rl
  ERK_p: family of Homo sapiens MAPK3, MAPK1; Caenorhabditis elegans mpk-1; Drosophila melanogaster rl
Evidence (PubMed): 15541651, 12461567, 15220003

Genes (7): ARAF, BRAF, MAP2K1, MAP2K2, MAPK1, MAPK3, RAF1
Caenorhabditis elegans genes: lin-45, mek-2, mpk-1
Drosophila melanogaster genes: Dsor1, Raf, rl